RFC2-5 subcomplex
Homo sapiens, CORUM

Reconstitution experiments have revealed that a minimum of three subunits (the 40-, 37-, and 36-kDa subunits) are required for DNA-dependent ATPase activity in vitro.

Functions: DNA binding; nucleus; DNA replication; ATP hydrolysis activity
Purification: cosedimentation through density gradient
Reference: PMID 9488738

Subunits (4):
- RFC2 (replication factor C subunit 2): Replication factor C subunit 2
- RFC5 (replication factor C subunit 5): Replication factor C subunit 5
- RFC3 (replication factor C subunit 3): Replication factor C subunit 3
- RFC4 (replication factor C subunit 4): Replication factor C subunit 4
